MNXR152931: O-acetyl-L-homoserine succinate-lyase (adding cysteine)

Reaction: O-acetyl-L-homoserine (MNXM1371312) + L-cysteine (MNXM738068) = H(+) (MNXM1) + acetate (MNXM26) + L,L-cystathionine (MNXM319)
Mass and charge balanced.
Compounds:
- O-acetyl-L-homoserine (MNXM1371312; chebi:57716), C6H11NO4, charge 0, SMILES CC(=O)OCC[C@H]([NH3+])C(=O)[O-]
- L-cysteine (MNXM738068; chebi:35235), C3H7NO2S, charge 0, SMILES [NH3+][C@@H](CS)C(=O)[O-]
- H(+) (MNXM1; mnx:PROTON), H, charge 1, SMILES [H+]
- acetate (MNXM26; chebi:30089), C2H3O2, charge -1, SMILES CC(=O)[O-]
- L,L-cystathionine (MNXM319; chebi:58161), C7H14N2O4S, charge 0, SMILES [NH3+][C@@H](CCSC[C@H]([NH3+])C(=O)[O-])C(=O)[O-]
EC numbers: 2.5.1.48 (cystathionine gamma-synthase)

The same reaction in each source database:
- KEGG R03217 (O-acetyl-L-homoserine succinate-lyase (adding cysteine)): O-Acetyl-L-homoserine + L-Cysteine <=> L-Cystathionine + Acetate
- Rhea 30931: O-acetyl-L-homoserine + L-cysteine = L,L-cystathionine + acetate + H(+)
- ModelSEED rxn28338 (RXN-721.d): L-Cysteine + O-Acetyl-L-homoserine = Acetate + H+ + L-Cystathionine
- VMH METB1: L-cysteine + O-Acetyl-L-homoserine => h + Acetate + L-cystathionine
